Gibberellin A36 (cpd08660) in ModelSEED biochemistry

formula C20H24O6, charge -2, mass 360.0; SMILES C=C1C[C@]23C[C@H]1CC[C@H]2[C@]1(C=O)CC[C@H](O)[C@@](C)(C(=O)[O-])[C@H]1[C@@H]3C(=O)[O-]; InChIKey JZBLVVPDEDCVQA-SQLMURCQSA-L

Synonyms: GA36

KEGG C11862; MetaCyc CPD-6201

Formed in:
- Gibberellin A37 open lactone <=> 2 H+ + Gibberellin A36 (rxn04198)
- O2 + 2-Oxoglutarate + Gibberellin A24 => CO2 + Succinate + Gibberellin A36 (rxn04208, EC 1.14.11.-)
- O2 + 2-Oxoglutarate + Gibberellin A37 open lactone => H2O + CO2 + Succinate + Gibberellin A36 (rxn24320, EC 1.14.11.-)
- O2 + 2-Oxoglutarate + Gibberellin A37 open lactone => CO2 + Succinate + H+ + Gibberellin A36 (rxn30905)
Consumed in:
- Gibberellin A36 => CO2 + Gibberellin A4 (rxn04200)
- O2 + 2-Oxoglutarate + Gibberellin A36 => 2 CO2 + Succinate + H+ + Gibberellin A4 (rxn24321, EC 1.14.11.-)
- O2 + 2-Oxoglutarate + Gibberellin A36 => 2 CO2 + Succinate + GA4 (rxn30906)
- NADP + O2 + 2-Oxoglutarate + Gibberellin A36 => NADPH + 2 CO2 + Succinate + Gibberellin A4 (rxn43642)